Pathway figure: Serum Homocysteine and Vascular Calcification: Advances in Mechanisms, Related Diseases, and Nutrition
Paper: Serum Homocysteine and Vascular Calcification: Advances in Mechanisms, Related Diseases, and Nutrition. Susie Jung, et al. Korean J Fam Med. 2022 Sep;43(5):277-289. PMC9532189, F1
Candidate Homo sapiens genes, from OCR of the figure and alias matching: GPX1, MGP, 100187907

Caption: Effects of high homocysteine levels on inflammation and calcification. Hyperhomocysteinemia induces reactive oxygen species (ROS) production in endothelial cells and vascular smooth muscle cells. This results in apoptosis and inflammation through multiple cellular signaling pathways that create endoplasmic reticular stress and endothelial dysfunction. In addition, ROS allow vascular smooth muscle cells to differentiate with mitotic and osteo-like features in the mitogen-activated protein kinase (MAPK) pathway and an uncertain mechanism. Calcium apatite is deposited on the blood vessel wall and released from apoptosis and matrix vesicles of osteo-like vascular smooth muscle cells. GPx1, glutathione peroxidase 1; SOD, superoxide dismutase; NO, nitric oxide; Ox, low-density lipoprotein; CaMKII, Ca2+/calmodulin-dependent protein kinase II; NF-κB, nuclear factor kappa-light-chain-enhancer of activated B cells; JNK, c-Jun N-terminal kinase; TNF-α, tumor necrosis factor-α; IL-6, interleukin-6; VSMC, vascular smooth muscle cells; TRAP, tartrate-resistant acid phosphatase; RANKL, receptor activator of NF-κB ligand; BMP2, bone morphogenetic protein 2; Runx2, runt-related transcription factor 2; MGP, matrix Gla-protein.
